SETD6: innate immunity interactions
Curated in InnateDB. Organism: Homo sapiens.

- Complex of 3 interactors (physical association). anti bait coimmunoprecipitation, epithelial cell, embryonic kidney cell line, PMID 21131967
- Methylation reaction involving SETD6 and Rela (methylation reaction; SETD6 as enzyme, Rela as enzyme target). methyltransferase radiometric assay, PMID 21131967; enzymatic study, PMID 21131967
- Methylation reaction involving SETD6 and SETD6 (methylation reaction; SETD6 as enzyme, SETD6 as enzyme target). methyltransferase radiometric assay, PMID 21131967